Feist2006_methanogenesis_OptiPyruvate (BioModels MODEL5662425708): genome-scale metabolic model of Methanosarcina barkeri
Publication: PMID 16738551

The model has 690 reactions, 628 metabolites and 0 genes. Metabolites by compartment: cytosol 558, extracellular 70.

Subsystems (reactions, genes):
- Reactions with no subsystem: 602, 0
- Transport reactions: 88, 0

Biomass reaction Mb Biomass function 70 GAM: 0.002698 2-O- 3 -hydroxy phytanyl-3-O-phytanyl-sn-glycero-l-phosphoethanolamine + 0.01012 2-O- 3 -hydroxy phytanyl-3-O-phytanyl-sn-glycerol-1-phospho-3 -sn-glycerol + 0.01349 2-O- 3 -hydroxyl phytanyl-3-O-phytanyl-sn-glycero-1-phospho-myo-inositol + 0.01147 2-O- 3 -hydroxy phytanyl-3-O-phytanyl-sn-glycero-l-phosphoserine + 5e-05 Acetyl-CoA + 0.00474 Adenosylcobalamin-HBI + 0.5621 L-Alanine + 0.001 AMP + 0.3237 L-Arginine + 0.2638 L-Asparagine + 0.2638 L-Aspartate + 70.1846 ATP + 6e-06 Coenzyme A + 0.0005 coenzyme b + 0.02056 coenzyme m + 0.1379 CTP + 0.1002 L-Cysteine + 0.03312 dATP + 0.02153 dCTP + 0.02153 dGTP + 0.000674 2 3-O-phytanyl-sn-glycero-1-phosphoethanolamine + 0.000674 2 3-di-O-phytanyl-sn-glycerol-1-phospho-3 -sn-glycerol + 0.002698 2 3-O-phytanyl-sn-glycero-1-phospho-myo-inositol + 0.001349 2 3-O-phytanyl-sn-glycero-1-phosphoserine + 0.03312 dTTP + 5e-06 coenzyme F390 adenosine + 5e-06 coenzyme F390 guanosine + 4.3e-05 coenzyme ferredoxin 420-2 oxidized + 2.6e-05 coenzyme ferredoxin 420-3 + 0.000374 coenzyme ferredoxin 420-4 + 0.000299 coenzyme ferredoxin 420-5 + 1.1e-05 coenzyme ferredoxin 420-6 + 1e-06 coenzyme ferredoxin 420-7 + 0.002 coenzyme F430 + 0.01619 glucosaminyl archaetidyl-myo-inositol + 0.288 L-Glutamine + 0.288 L-Glutamate + 0.6704 Glycine + 0.01543 glycogen + 0.2222 GTP + 70 H2O + 0.02362 tetrahydrosarcinapterin + 0.1037 L-Histidine + 0.0047 sym-Homospermidine + 0.3179 L-Isoleucine + 0.493 L-Leucine + 0.3755 L-Lysine + 0.1682 L-Methionine + 0.00215 Nicotinamide adenine dinucleotide + 5e-05 Nicotinamide adenine dinucleotide - reduced + 0.00013 Nicotinamide adenine dinucleotide phosphate + 0.0004 Nicotinamide adenine dinucleotide phosphate - reduced + 0.2027 L-Phenylalanine + 0.2419 L-Proline + 0.0262 Putrescine + 0.2361 L-Serine + 3e-06 Succinyl-CoA + 6.1e-05 5 6 7 8-Tetrahydrofolate + 0.2776 L-Threonine + 0.0622 L-Tryptophan + 0.1509 L-Tyrosine + 0.1489 UTP + 0.4631 L-Valine => 69.998 ADP + 69.9976 H+ + 70 Phosphate + 0.799 Diphosphate